A compound

Properties:
- Formula: C9H13N3O
- Exact mass: 179.1059
- Mol weight: 179.22

Name of this compound: Iproniazid
KEGG compound C11777

Comment:
- Same as: D02579

Cross-references:
- CAS: 54-92-2
- PubChem: 13941
- ChEBI: 5958
- NIKKAJI: J4.158K
